MNXR114854: N5-phenyl-L-glutamine amidohydrolase

Reaction: N(5)-phenyl-L-glutamine (MNXM146152) + H2O (WATER) = H(+) (MNXM1) + L-glutamate (MNXM741173) + aniline (MNXM741)
Mass and charge balanced.
EC numbers: 3.5.1.123 (gamma-glutamylanilide hydrolase)

The same reaction in each source database:
- KEGG R11561 (N5-phenyl-L-glutamine amidohydrolase): N5-Phenyl-L-glutamine + H2O <=> L-Glutamate + Aniline
- MetaCyc RXN-15251: N5-phenyl-L-glutamine + H2O => L-glutamate + aniline + H+
- Rhea 50684: N(5)-phenyl-L-glutamine + H2O = aniline + L-glutamate + H(+)
- ModelSEED rxn45054: H2O + N-glutamylanilide = L-Glutamate + H+ + Aniline
